Nfix mouse PMID:18477394
Organism: Mus musculus
Type: Gene Ontology causal activity model

Activities:
1. activity of Nfix [PMID 18477394]
   part of: brain development [PMID 18477394]
2. activity of Nfix [PMID 18477394]
   part of: cerebral cortex development [PMID 18477394]
3. activity of Nfix [PMID 18477394]
   part of: hippocampus development [PMID 18477394]
4. activity of Nfix [PMID 18477394]
   part of: multicellular organism growth [PMID 18477394]
5. activity of Nfix [PMID 18477394]
   part of: camera-type eye development [PMID 18477394]
6. activity of Nfix [PMID 18477394]
   part of: ear development [PMID 18477394]
7. activity of Nfix [PMID 18477394]
   part of: epithelium development [PMID 18477394]

Gene products: Nfix